PMID:25909911 lncRNAs mouse
Organism: Mus musculus
Type: Gene Ontology causal activity model

Activities:
1. activity of Celrr [PMID 25909911]
   occurs in: embryo [PMID 25909911]
2. activity of Celrr [PMID 25909911]
   occurs in: brain [PMID 25909911]
3. activity of Celrr [PMID 25909911]
   occurs in: rib [PMID 25909911]
4. activity of Celrr [PMID 25909911]
   occurs in: hindlimb [PMID 25909911]
5. activity of Crnde [PMID 25909911]
   occurs in: embryo [PMID 25909911]
6. activity of Crnde [PMID 25909911]
   occurs in: brain [PMID 25909911]
7. activity of Crnde [PMID 25909911]
   occurs in: lung [PMID 25909911]
8. activity of Crnde [PMID 25909911]
   occurs in: rib [PMID 25909911]
9. activity of Crnde [PMID 25909911]
   occurs in: genitourinary system [PMID 25909911]
10. activity of Crnde [PMID 25909911]
   occurs in: hindlimb [PMID 25909911]
11. activity of Eldr [PMID 25909911]
   occurs in: embryo [PMID 25909911]
12. activity of Eldr [PMID 25909911]
   occurs in: genitourinary system [PMID 25909911]
13. activity of Fendrr [PMID 25909911]
   occurs in: embryo [PMID 25909911]
14. activity of Fendrr [PMID 25909911]
   occurs in: lung [PMID 25909911]
15. activity of Haglr [PMID 25909911]
   occurs in: embryo [PMID 25909911]
16. activity of Halr1 [PMID 25909911]
   occurs in: embryo [PMID 25909911]
17. activity of Halr1 [PMID 25909911]
   occurs in: rib [PMID 25909911]
18. activity of Hotair [PMID 25909911]
   occurs in: embryo [PMID 25909911]
19. activity of Hottip [PMID 25909911]
   occurs in: hindlimb [PMID 25909911]
20. activity of Hottip [PMID 25909911]
   occurs in: embryo [PMID 25909911]
21. activity of Hottip [PMID 25909911]
   occurs in: intestine [PMID 25909911]
22. activity of Hottip [PMID 25909911]
   occurs in: genitourinary system [PMID 25909911]
23. activity of Hoxa11os [PMID 25909911]
   occurs in: rib [PMID 25909911]
24. activity of Hoxa11os [PMID 25909911]
   occurs in: embryo [PMID 25909911]
25. activity of Hoxa11os [PMID 25909911]
   occurs in: intestine [PMID 25909911]
26. activity of Hoxa11os [PMID 25909911]
   occurs in: hindlimb [PMID 25909911]
27. activity of Hoxa11os [PMID 25909911]
   occurs in: genitourinary system [PMID 25909911]
28. activity of Hoxa11os [PMID 25909911]
   occurs in: kidney cell [PMID 25909911]
29. activity of Kantr [PMID 25909911]
   occurs in: embryo [PMID 25909911]
30. activity of Kantr [PMID 25909911]
   occurs in: brain [PMID 25909911]
31. activity of Lncenc1 [PMID 25909911]
   occurs in: hindlimb [PMID 25909911]
32. activity of Lncenc1 [PMID 25909911]
   occurs in: embryo [PMID 25909911]
33. activity of Lncenc1 [PMID 25909911]
   occurs in: brain [PMID 25909911]
34. activity of Lncpint [PMID 25909911]
   occurs in: genitourinary system [PMID 25909911]
35. activity of Lncpint [PMID 25909911]
   occurs in: hindlimb [PMID 25909911]
36. activity of Lncpint [PMID 25909911]
   occurs in: kidney cell [PMID 25909911]
37. activity of Lncpint [PMID 25909911]
   occurs in: stomach [PMID 25909911]
38. activity of Lncpint [PMID 25909911]
   occurs in: intestine [PMID 25909911]
39. activity of Lncpint [PMID 25909911]
   occurs in: spleen [PMID 25909911]
40. activity of Lncpint [PMID 25909911]
   occurs in: rib [PMID 25909911]
41. activity of Lncpint [PMID 25909911]
   occurs in: liver [PMID 25909911]
42. activity of Lncpint [PMID 25909911]
   occurs in: lung [PMID 25909911]
43. activity of Lncpint [PMID 25909911]
   occurs in: heart [PMID 25909911]
44. activity of Lncpint [PMID 25909911]
   occurs in: brain [PMID 25909911]
45. activity of Lncpint [PMID 25909911]
   occurs in: embryo [PMID 25909911]
46. activity of Lncppara [PMID 25909911]
   occurs in: hindlimb [PMID 25909911]
47. activity of Lncppara [PMID 25909911]
   occurs in: genitourinary system [PMID 25909911]
48. activity of Lncppara [PMID 25909911]
   occurs in: stomach [PMID 25909911]
49. activity of Lncppara [PMID 25909911]
   occurs in: rib [PMID 25909911]
50. activity of Lncppara [PMID 25909911]
   occurs in: lung [PMID 25909911]
51. activity of Lncppara [PMID 25909911]
   occurs in: brain [PMID 25909911]
52. activity of Lncppara [PMID 25909911]
   occurs in: embryo [PMID 25909911]
53. activity of Mannr [PMID 25909911]
   occurs in: lung [PMID 25909911]
54. activity of Mannr [PMID 25909911]
   occurs in: embryo [PMID 25909911]
55. activity of Pantr1 [PMID 25909911]
   occurs in: kidney cell [PMID 25909911]
56. activity of Pantr1 [PMID 25909911]
   occurs in: rib [PMID 25909911]
57. activity of Pantr1 [PMID 25909911]
   occurs in: brain [PMID 25909911]
58. activity of Pantr1 [PMID 25909911]
   occurs in: embryo [PMID 25909911]
59. activity of Pantr2 [PMID 25909911]
   occurs in: brain [PMID 25909911]
60. activity of Pantr2 [PMID 25909911]
   occurs in: embryo [PMID 25909911]
61. activity of MGI:5568841 [PMID 25909911]
   occurs in: brain [PMID 25909911]
62. activity of MGI:5568841 [PMID 25909911]
   occurs in: embryo [PMID 25909911]
63. activity of Ptgs2os2 [PMID 25909911]
   occurs in: embryo [PMID 25909911]
64. activity of Trp53cor1 [PMID 25909911]
   occurs in: embryo [PMID 25909911]
65. activity of Trp53cor1 [PMID 25909911]
   occurs in: kidney cell [PMID 25909911]
66. activity of Trp53cor1 [PMID 25909911]
   occurs in: genitourinary system [PMID 25909911]
67. activity of Tug1 [PMID 25909911]
   occurs in: embryo [PMID 25909911]
68. activity of Tug1 [PMID 25909911]
   occurs in: genitourinary system [PMID 25909911]
69. activity of Tug1 [PMID 25909911]
   occurs in: kidney cell [PMID 25909911]
70. activity of Tug1 [PMID 25909911]
   occurs in: rib [PMID 25909911]
71. activity of Tug1 [PMID 25909911]
   occurs in: heart [PMID 25909911]
72. activity of Tug1 [PMID 25909911]
   occurs in: brain [PMID 25909911]
73. activity of Lncpint [PMID 25909911]
   part of: multicellular organism growth [PMID 25909911]
74. activity of Lncpint [PMID 25909911]
   part of: tissue development (occurs in abdominal wall) [PMID 25909911]
75. activity of Lncpint [PMID 25909911]
   part of: skeletal muscle fiber development [PMID 25909911]
76. activity of Lncpint [PMID 25909911]
   part of: hair follicle development [PMID 25909911]
77. activity of Lncpint [PMID 25909911]
   part of: adipose tissue development [PMID 25909911]
78. activity of Lncpint [PMID 25909911]
   part of: bone mineralization (occurs in femur) [PMID 25909911]
79. activity of Lncpint [PMID 25909911]
   part of: skeletal system development [PMID 25909911]
80. activity of MGI:5568841 [PMID 25909911]
   part of: in utero embryonic development [PMID 25909911]
81. activity of Fendrr [PMID 25909911]
   part of: in utero embryonic development [PMID 25909911]
82. activity of Fendrr [PMID 25909911]
   part of: lung development (occurs in embryo) [PMID 25909911]
83. activity of Hottip [PMID 25909911]
   part of: post-anal tail morphogenesis [PMID 25909911]
84. activity of Hotair [PMID 25909911]
   part of: post-anal tail morphogenesis [PMID 25909911]
85. activity of Hottip [PMID 25909911]
   part of: hindlimb morphogenesis [PMID 25909911]
86. activity of Hotair [PMID 25909911]
   part of: hindlimb morphogenesis [PMID 25909911]
87. activity of Hottip [PMID 25909911]
   part of: neuromuscular process controlling posture (occurs in hindlimb) [PMID 25909911]
88. activity of Hottip [PMID 25909911]
   part of: striated muscle cell development (occurs in gastrocnemius muscle) [PMID 25909911]
89. activity of Hottip [PMID 25909911]
   part of: bone morphogenesis (occurs in calcaneus) [PMID 25909911]

Gene products: Celrr, Crnde, Eldr, Fendrr, Haglr, Halr1, Hotair, Hottip, Hoxa11os, Kantr, Lncenc1, Lncpint, Lncppara, MGI:5568841, Mannr, Pantr1, Pantr2, Ptgs2os2, Trp53cor1, Tug1